# conserved hypothetical protein (PA2211)

Organism: Pseudomonas aeruginosa PAO1
Location: Cytoplasmic
General function: metabolic process
Specific function: catalytic activity

## Gene Ontology
Function: catalytic activity
Process: metabolic process